Reaction: a 5'-phospho-[DNA] + a 3' phosphooligo-deoxyribonucleotide + 2 H(+) + 4-oxo-2-pentenal + 2,6-diamino-4-hydroxy-5-(N-methylformamido)pyrimidine = a ring-opened 7-methylguanine in DNA + H2O
Mass and charge balanced.
Compounds:
- a 5'-phospho-[DNA] (MNXM14929; metacycM:5-Phospho-DNA), C5H7O9P2*2, charge -3, SMILES [*]OP(=O)([O-])O[C@H]1C[C@H]([*])O[C@@H]1COP(=O)([O-])[O-]
- a 3' phosphooligo-deoxyribonucleotide (MNXM162915; metacycM:3-phosphooligo-deoxyribonucleotides), C5H7O9P2*2, charge -3, SMILES [*]OP(=O)([O-])OC[C@H]1O[C@@H]([*])C[C@@H]1OP(=O)([O-])[O-]
- H(+) (MNXM1; mnx:PROTON), H, charge 1, SMILES [H+]
- 4-oxo-2-pentenal (MNXM819006; metacycM:CPD-21221), C5H6O2, charge 0, SMILES CC(=O)/C=C/C=O
- 2,6-diamino-4-hydroxy-5-(N-methylformamido)pyrimidine (MNXM9778; chebi:28643), C6H9N5O2, charge 0, SMILES CN(C=O)C1=C(N)N=C(N)N=C1O
- a ring-opened 7-methylguanine in DNA (MNXM17361; metacycM:DNA-containing-diamino-hydro-formamidops), C21H29N5O21P4*4, charge -4, SMILES [*]OP(=O)([O-])OC[C@H]1O[C@@H]([*])C[C@@H]1OP(=O)([O-])OC[C@H]1O[C@@H](NC2=C(N(C)C=O)C(=O)NC(N)=N2)C[C@@H]1OP(=O)([O-])OC[C@H]1O[C@@H]([*])C[C@@H]1OP(=O)([O-])O[*]
- H2O (WATER; mnx:WATER), H2O, charge 0, SMILES [H]O[H]

The same reaction in each source database:
- MetaCyc: a ring-opened 7-methylguanine in DNA + H2O => 2,6-diamino-4-hydroxy-5-(N-methyl)formamidopyrimidine + a 5'-phospho-[DNA] + a [DNA]-nucleotide-3'-phosphate + 4-oxo-2-pentenal + 2 H+

Names: DNA-formamidopyrimidine glycosylase
EC numbers: 3.2.2.23 (DNA-formamidopyrimidine glycosylase)
Source identifiers: MetaCyc 3.2.2.23-RXN
MetaNetX MNXR115422
